Organism: Bos taurus
Type: enzyme
General function: Involved in heparin binding
Specific function: Activator of the canonical Wnt signaling pathway by acting as a ligand for LGR4-6 receptors, which acts as a key regulator of angiogenesis. Upon binding to LGR4-6 (LGR4, LGR5 or LGR6), LGR4-6 associate with phosphorylated LRP6 and frizzled receptors that are activated by extracellular Wnt receptors, triggering the canonical Wnt signaling pathway to increase expression of target genes. Also regulates the canonical Wnt/beta-catenin-dependent pathway and non-canonical Wnt signaling by acting as an inhibitor of ZNRF3, an important regulator of the Wnt signaling pathway. Acts as a ligand for frizzled FZD8 and LRP6. May negatively regulate the TGF-beta pathway. Acts as a key regulator of angiogenesis by controlling vascular stability and pruning: acts by activating the non-canonical Wnt signaling pathway in endothelial cells (By similarity). Can also amplify Wnt signaling pathway independently of LGR4-6 receptors, possibly by acting as a direct antagonistic ligand to RNF43 and ZNRF3 (By similarity).

Associated metabolites
Heparin

Protein: R-spondin-3 (gene RSPO3, UniProt Q1RMU1, BMDBP01399)